Curated chemical-gene interactions, Comparative Toxicogenomics Database
Organism: Mus musculus

The compound results in increased expression of mRNA:
- A2ml1, Abhd5, Acer2, Adam8, Adora2b, Alb, Alkal1, Ambp, Apoa2, Apob, Arg1, Asph, Atp6v0d2, Basp1, Bhmt, Bmal1, Bpifb1, Bst1, Cacfd1, Ccl11, Ccl17, Ccl3, Ccl9, Ccnc, Ccr5, Cd200r1, Cd300a, Cenpf, Cftr, Chia1, Chil3, Chil4, Churc1, Ckmt1, Clca1, Clec4a3, Clec4n, Clec5a, Clec7a, Clmp, Cltc, Ctps1, Ctsk, Ctss, Cxcl9, Cybb, Cyp3a41b, Cyp51, Deup1, Dok2, Dynlrb2, Elf3, Eln, Eno2, Exoc6b, F10, F13a1, Far1, Fbxl5, Fcgr2b, Fcgr3, Fga, Fgb, Fgf11, Fgg, Foxred1, Fpr2, Gabrp, Gc, Gimap5, Gla, Gnas, Gpnmb, Gypa, H1f2, H2bc8, Hells, Hmmr, Hpd, Ifi211, Igf1, Il1a, Il1b, Il1rn, Il33, Inhba, Irak4, Jmjd1c, Kif2c, Lgals3, Lhfpl2, Lilrb4a, Lilrb4b, Ltf, Malt1, Meg3, Mis18bp1, Mki67, Mmp12, Mmp19, Mob3b, Mospd2, Ms4a6d, Msr1, Mup1, Mup10, Mx1, Myom2, Nap1l2, Ncoa5, Nek2, Nol9, Orm1, Pard3, Pbld1, Pim1, Pla2g7, Ppcs, Ppp1r3c, Ppp1r42, Rae1, Rangap1, Reg3g, Retnla, Retnlg, Rgn, Rgp1, Rnase2a, Rps28, Rsad2, Rttn, Runx2, S100a8, Saa3, Scd1, Scgb3a1, Serpina1a, Serpina1b, Serpina1e, Sgk2, Sh2d2a, Sirpb1a, Sirpb1c, Slc6a13, Snhg1, Snora69, Snx7, Socs3, Speer4b, Speer4c1 (PMID 29279043)
- Spp1, Sprr2a3, Stag1, Steap4, Synpo, Tax1bp1, Tfec, Tgfbi, Timp1, Tmem106a, Tmpo, Tmprss4, Tnc, Top2a, Tpx2, Vasp, Vcan, Vmn2r29, Vwf, Zdhhc3, Zeb2os, Zranb3 (PMID 29279043)

The compound results in decreased expression of mRNA:
- Abca8b, Abcc5, Abi3bp, Acss3, Adam22, Adgrl3, Adgrl4, Aff3, Agtr1a, Aph1a, Arhgef10, Arl6ip1, Atp8a1, B4galt4, B9d2, Borcs8, Cabp1, Camta1, Cav1, Cbr2, Cbx8, Ccdc85a, Ccl5, Cd200, Cd79a, Celf2, Clec14a, Clec1a, Clstn2, Crebrf, Cyp2b10, Cyp2f2, Cyth3, Dgcr8, Dixdc1, Dock6, Dtna, Dusp1, Dvl3, Ece1, Ech1, Eef2, Epb41l4b, Eri1, Fam107a, Fbxo25, Fibin, Fmo1, Fmo2, Fpr3, Frmd6, Fyn, Fzd6, Gbp4, Glb1, Glul, Gpihbp1, Gria3, Gsdma2, Gzma, H2-Aa, H2-Eb1, Hba-a1, Hba-a2, Herc1, Herpud1, Hlf, Hoxa7, Hpgd, Icam2, Icam4, Igfbp3, Ip6k1, Klf12, Klhl2, Klhl24, Klra14-ps, Klra21, Klra3, Klra4, Klra7, Klra8, Klra9, Klrd1, Krtap3-2, Lepr, Lgi3, Lims2, Lman2l, Lmo7, Lrfn1, Mageb16, Mef2d, Mertk, Mettl21e, Micall1, Morn3, Mxd4, Mxra8, Myl12b, Nedd4l, Nipsnap2, Notch4, Nudt1, Osbpl6, Parp11, Pcdh1, Pcdha6, Peg13, Per1, Per3, Phlpp1, Pik3r1, Plpbp, Pmpca, Pou2af1, Ppbp, Ppp1r16b, Ppp4r4, Pprc1, Pth1r, Ptprb, Rac3, Ramp1, Rbpms, Rhobtb1, Rnf208, Selenbp2, Selenop, Sesn1, Sgce, Sh2d5, Slc10a6, Slc46a3, Slc6a2, Snord61, Sorbs3, Sptbn2, Sqor, Srsf5, Sult1a1, Tab2, Tcn2, Tecr, Tef, Tex50, Tfdp2, Thbd, Them5, Tmem219 (PMID 29279043)
- Tmem9, Tmod1, Tmt1a2, Tnrc18, Tns2, Tril, Trp53inp1, Tsc22d3, Ttc39a, Uqcr10, Usp47, Vmn2r11, Vmn2r15, Wdr45, Zbtb16, Zdhhc4, Zfp367, Zmynd15, Znrf1 (PMID 29279043)

The compound results in increased expression of protein:
- Ccl2, Ccl3, Ccl4, Csf3, Cxcl1, Il12b, Il4, Il5, Il6 (PMID 29279043)

Effects on cell and tissue processes:
- the compound results in increased lactate dehydrogenase activity, in Lung (PMID 29279043)
- the compound results in increased leukocyte migration involved in inflammatory response, in Lung (PMID 29279043)
- [the compound results in increased positive regulation of immunoglobulin production] which results in increased positive regulation of collagen biosynthetic process, in Fibroblasts, Cell Line (PMID 21457077)
- the compound results in increased positive regulation of immunoglobulin production, in Lymphocytes (PMID 21457077)
- [the compound results in increased positive regulation of immunoglobulin production] which results in increased expression of ACTA2 protein, in Lung, Fibroblasts, Cells, Cultured (PMID 21457077)
- [the compound results in increased positive regulation of immunoglobulin production] which results in increased expression of ACTA2 protein, in Skin, Fibroblasts, Cells, Cultured (PMID 21457077)
- [the compound results in increased positive regulation of immunoglobulin production] which results in increased positive regulation of myofibroblast differentiation, in Skin, Fibroblasts, Cells, Cultured (PMID 21457077)
- [the compound results in increased positive regulation of immunoglobulin production] which results in increased positive regulation of myofibroblast differentiation, in Lung, Fibroblasts, Cells, Cultured (PMID 21457077)
- [the compound results in increased positive regulation of immunoglobulin production] which results in increased positive regulation of receptor signaling pathway via JAK-STAT, in Fibroblasts, Cell Line (PMID 21457077)
- [[the compound results in increased positive regulation of immunoglobulin production] which results in increased positive regulation of receptor signaling pathway via JAK-STAT] which affects the localization of STAT1 protein, in Fibroblasts, Cell Line (PMID 21457077)
- the compound results in increased positive regulation of lymphocyte migration, in Pleural Cavity, B-Lymphocyte Subsets (PMID 23746315)

Compound: tremolite (MeSH C005846)
